Ligand: RYK
Organism: Homo sapiens
Protein name: Inactive tyrosine-protein kinase RYK

Receptors in cell-cell communication lists:
FZD1 (Frizzled-1): listed by OmniPath ligrecextra; stimulation
FZD10 (Frizzled-10): listed by OmniPath ligrecextra; stimulation
FZD2 (Frizzled-2): listed by OmniPath ligrecextra; stimulation
FZD3 (Frizzled-3): listed by OmniPath ligrecextra; stimulation
FZD4 (Frizzled-4): listed by OmniPath ligrecextra; stimulation
FZD5 (Frizzled-5): listed by OmniPath ligrecextra; stimulation
FZD6 (Frizzled-6): listed by OmniPath ligrecextra; stimulation
FZD7 (Frizzled-7): listed by OmniPath ligrecextra; stimulation
FZD8 (Frizzled-8): listed by OmniPath ligrecextra; stimulation; PMID 15454084, 17035295
FZD9 (Frizzled-9): listed by OmniPath ligrecextra; stimulation
WNT1 (Proto-oncogene Wnt-1): listed by HPMR (via LIANA); most lists have ligand and receptor the other way round